MNXR94979: Cysteinesulfinic acid oxidase

Reaction: 2 3-sulfino-L-alanine (MNXM1364516) + O2 (MNXM735438) = 2 L-cysteate (MNXM713)
Mass and charge balanced.
Compounds:
- 3-sulfino-L-alanine (MNXM1364516; chebi:61085), C3H6NO4S, charge -1, SMILES [NH3+][C@@H](CS(=O)[O-])C(=O)[O-]
- O2 (MNXM735438; chebi:15379), O2, charge 0, SMILES O=O
- L-cysteate (MNXM713; chebi:58090), C3H6NO5S, charge -1, SMILES [NH3+][C@@H](CS(=O)(=O)[O-])C(=O)[O-]

The same reaction in each source database:
- BiGG 3SALAOX (Cysteinesulfinic acid oxidase): 2 L-Cysteate = 2 3-Sulfino-L-alanine + 2 H+ + O2 O2
- VMH 3SALAOX: O2 + 2 h + 2 3-Sulfino-L-alanine => 2 L-cysteate(1-)
